Reaction catalysed:
- (2E,6E)-farnesyl diphosphate = (E)-2-epi-beta-caryophyllene + diphosphate
Rhea reactions: (2E,6E)-farnesyl diphosphate = (E)-2-epi-beta-caryophyllene + diphosphate (RHEA:34703)
Cofactors recorded on its proteins: Mg(2+) (2), Mn(2+) (1)
Pathways recorded on its proteins:
- Secondary metabolite biosynthesis; terpenoid biosynthesis (1)
- Sesquiterpene biosynthesis (1)

Swiss-Prot proteins (2 in 2 organisms):
- Selaginella moellendorffii (Gemmiferous spikemoss) (Kungiselaginella moellendorffii): SELMODRAFT_414574 (J9QS25)
- Trichoderma atroviride (Hypocrea atroviridis): tatc6 (A0A5S9I252)

This is EC 4.2.3.137, (E)-2-epi-beta-caryophyllene synthase.
Other names: 2-epi-(E)-beta-caryophyllene synthase
Class: Lyases (EC 4.-.-.-) > Carbon-oxygen lyases (EC 4.2.-.-) > Acting on phosphates (EC 4.2.3.-)
Comments:
- Isolated from the plant Selaginella moellendorfii.
- The enzyme also gives two other sesquiterpenoids.
